MNXR168101: reaction in the MetaNetX namespace

Reaction: NADH (MNXM10) + H(+) (MNXM1) + 5alpha-pregnane-3,20-dione (MNXM726449) = 5alpha-pregnan-20beta-ol-3-one (MNXM146988) + NAD(+) (MNXM8)
Mass and charge balanced.

The same reaction in each source database:
- Rhea 42008: 5alpha-pregnan-20beta-ol-3-one + NAD(+) = 5alpha-pregnane-3,20-dione + NADH + H(+)
